Cyanophycin (cpd26760) in ModelSEED biochemistry

formula C40H69N20O16R2, charge 1; SMILES *[NH2+][C@@H](CC(=O)N[C@@H](CCC[NH+]=C(N)N)C(=O)[O-])C(=O)N[C@@H](CC(=O)N[C@@H](CCCNC(N)=[NH2+])C(=O)[O-])C(=O)N[C@@H](CC(=O)N[C@@H](CCCNC(N)=[NH2+])C(=O)[O-])C(=O)N[C@@H](CC(=O)N[C@@H](CCCNC(N)=[NH2+])C(=O)[O-])C(*)=O

Synonyms: [L-4-(L-arginin-2-N-yl)aspartic acid]n; multi-L-arginyl-poly [L-aspartic acid]; poly{N4-[(1S)-1-carboxy-4-guanidinobutyl]-L-asparagine}

MetaCyc Cyanophycin

Formed in:
- ATP + L-Arginine + Cyanophycin-aspartate <=> ADP + Phosphate + Cyanophycin (rxn19007, EC 6.3.2.30)
- ATP + L-Arginine + cyanophycin primer-L-aspartate <=> ADP + Phosphate + Cyanophycin (rxn46344, EC 6.3.2.30)
Consumed in:
- ATP + L-Aspartate + Cyanophycin <=> ADP + Phosphate + Cyanophycin-aspartate (rxn19006, EC 6.3.2.29)
- H2O + Cyanophycin <=> L-Asp(4-L-Arg) (rxn42177, EC 3.4.15.6)